# PDE10A homodimer

Organism: Homo sapiens
Source: CORUM
Cell line: in vitro
Purification: x-ray crystallography
Reference: PMID 18477562

Cyclic nucleotide phosphodiesterases (PDEs) catalyze the degradation of the cyclic nucleotides cAMP and cGMP, which are important second messengers. PDE10A may be the only mammalian PDE for which cAMP is the GAF domain ligand, and it may be allosterically stimulated by cAMP. PDE10A is highly expressed in striatal medium spiny neurons (PMID: 18477562). The PDE10A GAF-B domain forms a parallel dimer mediated by hydrophobic interactions between helical bundles. In this domain, cAMP tightly binds to a cNMP-binding pocket (PMID: 18477562). PDE10A can hydrolyze both cAMP and cGMP (PMID: 10359840).

Subunits (1):
- PDE10A (phosphodiesterase 10A): cAMP and cAMP-inhibited cGMP 3',5'-cyclic phosphodiesterase 10A; 2 copies

Functions: protein homodimerization activity; regulation of cAMP-mediated signaling; cAMP metabolic process; cGMP metabolic process
Disease: In Huntington disease transgenic mice, PDE10A mRNA and protein levels decrease in the striatum prior to motor symptom development (PMID: 18477562).
Drugs: Beside PDE11, PDE6, and PDE5, dipyridamole potently inhibit PDE9 and PDE10 (PMID: 10725373). With vasodilator activity, dipyridamole has potent modifying effects in the treatment of progressive Systemic sclerosis (scleroderma; SSc) patients with thallium-201 myocardial perfusion abnormalities. Dipyridamole may alleviate the pathogenesis of peritoneal fibrosis, involving inhibiting PDGF-stimulated HPMC cell line proliferation and TGF-beta-induced collagen gene expression in HPMC, possibly through modulation of the ERK pathway (PMID: 37501723).
